2-(9Z-octadecenoyl)-sn-glycero-3-phospho-L-serine + (9Z)-octadecenoyl-CoA = 1,2-di-(9Z)-octadecenoyl-sn-glycero-3-phospho-L-serine + CoA
Rhea reaction RHEA:86887

Left side:
- 2-(9Z-octadecenoyl)-sn-glycero-3-phospho-L-serine [2-oleoyl-sn-glycero-3-phosphoserine(1−)]: CHEBI:77342; formula C24H45NO9P, charge -1; SMILES CCCCCCCC/C=C\CCCCCCCC(=O)O[C@H](CO)COP(=O)([O-])OC[C@H]([NH3+])C(=O)[O-]
- (9Z)-octadecenoyl-CoA [oleoyl-CoA(4−)]: CHEBI:57387; formula C39H64N7O17P3S, charge -4; SMILES CCCCCCCC/C=C\CCCCCCCC(=O)SCCNC(=O)CCNC(=O)[C@H](O)C(C)(C)COP(=O)([O-])OP(=O)([O-])OC[C@H]1O[C@@H](n2cnc3c(N)ncnc32)[C@H](O)[C@@H]1OP(=O)([O-])[O-]
Right side:
- 1,2-di-(9Z)-octadecenoyl-sn-glycero-3-phospho-L-serine [1,2-dioleoyl-sn-glycero-3-phospho-L-serine(1−)]: CHEBI:74905; formula C42H77NO10P, charge -1; SMILES CCCCCCCC/C=C\CCCCCCCC(=O)OC[C@H](COP(=O)([O-])OC[C@H]([NH3+])C(=O)[O-])OC(=O)CCCCCCC/C=C\CCCCCCCC
- CoA [coenzyme A(4−)]: CHEBI:57287; formula C21H32N7O16P3S, charge -4; SMILES CC(C)(COP(=O)([O-])OP(=O)([O-])OC[C@H]1O[C@@H](n2cnc3c(N)ncnc32)[C@H](O)[C@@H]1OP(=O)([O-])[O-])[C@@H](O)C(=O)NCCC(=O)NCCS
Reaction SMILES (left to right): CCCCCCCC/C=C\CCCCCCCC(=O)O[C@H](CO)COP(=O)([O-])OC[C@H]([NH3+])C(=O)[O-].CCCCCCCC/C=C\CCCCCCCC(=O)SCCNC(=O)CCNC(=O)[C@H](O)C(C)(C)COP(=O)([O-])OP(=O)([O-])OC[C@H]1O[C@@H](N2C=NC3=C2N=CN=C3N)[C@H](O)[C@@H]1OP(=O)([O-])[O-]>>CCCCCCCC/C=C\CCCCCCCC(=O)OC[C@H](COP(=O)([O-])OC[C@H]([NH3+])C(=O)[O-])OC(=O)CCCCCCC/C=C\CCCCCCCC.CC(C)(COP(=O)([O-])OP(=O)([O-])OC[C@H]1O[C@@H](N2C=NC3=C2N=CN=C3N)[C@H](O)[C@@H]1OP(=O)([O-])[O-])[C@@H](O)C(=O)NCCC(=O)NCCS
Status: approved, chemically balanced.

Enzymes curated in Swiss-Prot (2 proteins, 2 organisms):
- Homo sapiens (Human): LPCAT4, Lysophospholipid acyltransferase LPCAT4 (Q643R3; physiological direction left-to-right; experimental; PMID:41740885)
- Mus musculus (Mouse): Lpcat4, Lysophospholipid acyltransferase LPCAT4 (Q6NVG1; physiological direction left-to-right; by similarity)

Literature: PMID:41740885
